# ABCB4 (ATP binding cassette subfamily B member 4)

Organism: Homo sapiens
Source: OmniPath curated transcription factor targets

Targets, with the resources that list them (1):
- BFAR (bifunctional apoptosis regulator): KEGG
